Organism: Mus musculus

Ligands in cell-cell communication lists:
- Wnt5a (Protein Wnt-5a): listed by Baccin 2020, Cain 2020, CellTalkDB, ConnectomeDB2025, LIANA mouse consensus, NicheNet v1, OmniPath ligrecextra, Skelly 2018; stimulation; Cytokine; secreted ligand; curators' verdict: correct; PMID 15598975, 16723543, 29930766, 33178184, 22773843
- Wnt1 (Proto-oncogene Wnt-1): listed by Baccin 2020, Cain 2020, ConnectomeDB2025, LIANA mouse consensus, NicheNet v1, OmniPath ligrecextra, Skelly 2018; stimulation; Cytokine; secreted ligand; curators' verdict: not expressed; PMID 15454084, 16116452, 23331499
- Wnt3 (Proto-oncogene Wnt-3): listed by Baccin 2020, Cain 2020, ConnectomeDB2025, LIANA mouse consensus, NicheNet v1, OmniPath ligrecextra, Skelly 2018; inferred from the human pair; stimulation; secreted ligand; curators' verdict: correct; PMID 16280981, 15454084
- Wnt3a (Protein Wnt-3a): listed by Baccin 2020, Cain 2020, ConnectomeDB2025, LIANA mouse consensus, NicheNet v1, OmniPath ligrecextra, Skelly 2018; predicted; stimulation; secreted ligand; curators' verdict: not expressed; PMID 15454084, 23331499, 18988627
- Cdh2 (Cadherin-2): listed by NicheNet v1; predicted
- Cdhr1 (Cadherin-related family member 1): listed by NicheNet v1; predicted
- Celsr1 (Cadherin EGF LAG seven-pass G-type receptor 1): listed by NicheNet v1; predicted
- Celsr2 (Cadherin EGF LAG seven-pass G-type receptor 2): listed by NicheNet v1; predicted
- Celsr3 (Cadherin EGF LAG seven-pass G-type receptor 3): listed by NicheNet v1; predicted
- Dchs1 (Protocadherin-16): listed by NicheNet v1; predicted
- Dsc2 (Desmocollin-2): listed by NicheNet v1; predicted
- Dsc3 (Desmocollin-3): listed by NicheNet v1; predicted
- Dsg2 (Desmoglein-2): listed by NicheNet v1; predicted
- Fat3 (Protocadherin Fat 3): listed by NicheNet v1; predicted
- Fat4 (Protocadherin Fat 4): listed by NicheNet v1; predicted
- Pcdh20 (Protocadherin-20): listed by NicheNet v1; predicted
- Pcdh7: listed by NicheNet v1; predicted
- Pcdh9: listed by NicheNet v1; predicted
- Pcdhga11: listed by NicheNet v1; predicted
- Ptprf (Receptor-type tyrosine-protein phosphatase F): listed by NicheNet v1; predicted
- Wif1 (Wnt inhibitory factor 1): listed by LIANA mouse consensus
- Wnt11 (Protein Wnt-11): listed by CellTalkDB; PMID 18809723

Receptor: Ryk
Protein name: Inactive tyrosine-protein kinase RYK